Possible Homo sapiens genes, matched automatically to the figure's text: MTOR, ULK1, ULK2, ATG14, VASP, MVP, IFNG

Caption: The interplay between autophagy and intracellular pathogens. Pathogen engulfment by antigen presenting cells (e.g., macrophage) and PRRs (TLR, NOD, p62) signaling induce the initiation of autophagic machinery (Ukl1/2 and PI3 K-Beclin1-Atg14 complex) and the formation of autophagosome (LC3B II), resulting in pathogen elimination by autolysosomal degradation (e.g., Salmonella). Th1 immune rensponse (IFNγ) further enhances the autophagic process. In parallel, autophagic pathway intersects the endosomal network and targets microbial antigens of phagocytosed pathogens to MHC II loading compartment (MIIC), promoting endogenous MHC II antigen presentation. Zoonotic intracellular pathogens juxtapose different mechanisms to manipulate autophagy aiming to survival and chronic parasitism, such as block (e.g., Brucella) or delay (e.g., Coxiella) of autophagolysosomal fusion, inhibition of the initiation of the autophagic machinery (e.g., cytoplasmic Listeria) and induction of autophagy in order to receive nutrition supplies (e.g., Toxoplasma). Red lines indicate negative effect. ER; endoplasmic reticulum, Ub; ubiquitin, CV; containing vacuoles, PV; parasitophorous vacuoles.
Paper: Host Cell Autophagy in Immune Response to Zoonotic Infections. Panagiotis Skendros, et al. Clin Dev Immunol. 2012;2012:910525. PMC3205612, F1
Pathway figure: Interplay between autophagy and intracellular pathogens
